Organism: Homo sapiens

Regulation collected from pathway and interaction resources:
MYC (Myc proto-oncogene protein) activates [this gene product] [SPIKE; PMID 17093053]
AR (Androgen receptor) regulates transcription of [this gene product] [HTRIdb; PMID 20610535]

Intercellular roles and location: intracellular, transmembrane

Target: FAR2
Identifier: Q96K12
Protein name: Fatty acyl-CoA reductase 2